# FBXO31
Type: protein
Organism: Homo sapiens
Identifier: Q5XUX0
Protein name: F-box only protein 31

Targets:
- FBXO31 up-regulates the activity of Cullin 1-RBX1-Skp1 (complex) by binding. PMID 29343641
- FBXO31 up-regulates the activity of Cullin 7-RBX1-Skp1 (complex) by binding. PMID 29343641
- FBXO31 destabilizes CCND1 by binding. PMID 29343641
- FBXO31 destabilizes MDM2 by binding. PMID 29343641